HERC5: innate immunity interactions
Curated in InnateDB. Organism: Homo sapiens.

- HERC5 interacts with EGR1 (physical association; HERC5 dna). chromatin immunoprecipitation assay, prostate cancer cell line, PMID 19032775
- HERC5 interacts with IRF3 (physical association). coimmunoprecipitation, epithelial cell, embryonic kidney cell line, PMID 20308324; affinity chromatography technology, PMID 20308324
- ISG15 interacts with HERC5 (physical association). affinity chromatography technology, PMID 16815975; affinity chromatography technology, PMID 16009940; unspecified method, epithelial cell, cervical cancer cell line, PMID 16009940